Pathway figure: Identification of the cylindrocyclophane biosynthetic pathway A
Paper: PMC6853628
